# hsa-miR-1293

Organism: Homo sapiens
Source: miRTarBase
Content: experimentally tested microRNA to target interactions; genes are those of the organism named

Repressed targets with strong evidence (5):
- BRD4 (bromodomain containing 4): Luciferase reporter assay, Western blotting, Microarray, Immunohistochemistry (IHC), Immunofluorescence, qRT-PCR; PMID 32320642
- TIMP1 (TIMP metallopeptidase inhibitor 1): Luciferase reporter assay, Western blot (site AUGAAAUAAAGAGUUACCACCCA); PMID 23943285
- APEX1 (apurinic/apyrimidinic endodeoxyribonuclease 1): PAR-CLIP, luciferasereporterassay, westernblotting, qrt-pcr, microarray; PMID 32320642
- RPA1 (replication protein A1): Luciferase reporter assay, Western blotting, Microarray, Immunohistochemistry (IHC), Immunofluorescence, qRT-PCR, In situ hybridization; PMID 32320642
- POLD4 (DNA polymerase delta 4, accessory subunit): Luciferase reporter assay, Western blotting, Microarray, Immunohistochemistry (IHC), Immunofluorescence, qRT-PCR, In situ hybridization; PMID 32320642

Weak evidence from CLASH, PMID 23622248 (1):
GCN1

Weak evidence from HITS-CLIP, PMID 19536157 (11):
- BFAR (bifunctional apoptosis regulator)
- CRAMP1 (cramped chromatin regulator 1)
- ELN (elastin)
- KLHL36 (kelch like family member 36)
- NFATC2IP (nuclear factor of activated T cells 2 interacting protein)
- SKOR1 (SKI family transcriptional corepressor 1)
- SLC38A1 (solute carrier family 38 member 1)
- STPG1 (sperm tail PG-rich repeat containing 1)
- TMEM218 (transmembrane protein 218)
- TRAPPC3L (trafficking protein particle complex subunit 3L)
- ULK2 (unc-51 like autophagy activating kinase 2)

Weak evidence from HITS-CLIP, PMID 23313552 (9):
LLGL1, INMT, ZNF641, C11orf58, TM4SF1, ANP32B, MNT, FBXO45, LRTOMT

Weak evidence from HITS-CLIP, PMID 23824327 (14):
- ABI2 (abl interactor 2)
- AFG2A (AAA ATPase AFG2A)
- ARMH3 (armadillo like helical domain containing 3)
- CAPZA2 (capping actin protein of muscle Z-line subunit alpha 2)
- CEP97 (centrosomal protein 97)
- CERT1 (ceramide transporter 1)
- DSN1 (DSN1 component of MIS12 kinetochore complex)
- PCNP (PEST proteolytic signal containing nuclear protein)
- PLEKHA1 (pleckstrin homology domain containing A1)
- PMPCA (peptidase, mitochondrial processing subunit alpha)
- PPP1R15A (protein phosphatase 1 regulatory subunit 15A)
- SACK1F (scaffolding CK1 anchoring protein F)
- ZNF107 (zinc finger protein 107)
- ZNF445 (zinc finger protein 445)

Weak evidence from HITS-CLIP, PMID 27418678 (1):
ZSWIM1

Weak evidence from PAR-CLIP, PMID 20371350 (6):
- CNNM4 (cyclin and CBS domain divalent metal cation transport mediator 4)
- TPCN2 (two pore segment channel 2)
- ZNF703 (zinc finger protein 703)
- KPNA6 (karyopherin subunit alpha 6)
- TOB2 (transducer of ERBB2, 2)
- SPRING1 (SREBF pathway regulator in golgi 1)

Weak evidence from PAR-CLIP, PMID 21572407 (4):
ALOX15, H2BC21, ITGA2, ULK1

Weak evidence from PAR-CLIP, PMID 22012620 (1):
- MTRNR2L7 (MT-RNR2 like 7 (pseudogene))

Weak evidence from PAR-CLIP, PMID 23446348 (18):
CRCP H1-4 H2AC11 H2AC18 H2AC19 H2AC20 H2AC7 H2AC8 H2BC26 H2BC7 H3-4 H3C10 H3C2 MAGI3 METTL14 SGMS2 SREK1IP1 VEGFA

Weak evidence from PAR-CLIP, PMID 23592263 (32):
SETD5, HIC2, PHF19, SLC35H1, UBTF, NLRP6, DNLZ, SESTD1, RNPS1, RMI1, TRAF6, CPSF7, NFIC, KLF16, CSNK1E, PACSIN1, RNF121, BCL7A, PRRT2, CHAC1, BICDL1, CYP4A11, TPM3, NFIX, H3C15,
TAOK1, CYP4A22, CCDC9B, ARMCX6, SNAPIN, MRRF, H3C14

Weak evidence from PAR-CLIP, PMID 24398324 (2):
- FZD6 (frizzled class receptor 6)
- MAPK6 (mitogen-activated protein kinase 6)

Weak evidence from PAR-CLIP, PMID 26701625 (25):
MTSS2, PTMA, S100A16, NUP62, PABPN1, SMCR8, ARHGDIA, PTPN9, CCND1, FOSL1, CDKN1A, PTPN1, FZR1, MAFK, SECISBP2L, PLEC, DAB2IP, OGDH, NUCB1, ADRM1, SIRPA, KMT2A, DIAPH1, TMEM54, CASKIN2

Weak evidence from PAR-CLIP, PMID 27292025 (9):
ZNF747, CLPB, ANKFY1, PLEKHG3, VDR, RAB5B, ACOX1, PTGES3L, RHOF
